Receptor: Fzd7+Lrp5
Organism: Mus musculus

Ligands in cell-cell communication lists:
1. Wnt1 (Proto-oncogene Wnt-1): listed by CellChatDB v2, LIANA mouse consensus; WNT signalling; secreted signaling; KEGG: mmu04310; PMID 23209147
2. Wnt10a (Protein Wnt-10a): listed by CellChatDB v2, LIANA mouse consensus; WNT signalling; secreted signaling; KEGG: mmu04310; PMID 23209147
3. Wnt10b (Protein Wnt-10b): listed by CellChatDB v2, LIANA mouse consensus; WNT signalling; secreted signaling; KEGG: mmu04310; PMID 23209147
4. Wnt16 (Protein Wnt-16): listed by CellChatDB v2, LIANA mouse consensus; WNT signalling; secreted signaling; KEGG: mmu04310; PMID 23209147
5. Wnt2 (Protein Wnt-2): listed by CellChatDB v2, LIANA mouse consensus; WNT signalling; secreted signaling; KEGG: mmu04310; PMID 23209147
6. Wnt2b (Protein Wnt-2b): listed by CellChatDB v2, LIANA mouse consensus; WNT signalling; secreted signaling; KEGG: mmu04310; PMID 23209147
7. Wnt3 (Proto-oncogene Wnt-3): listed by CellChatDB v2, LIANA mouse consensus; WNT signalling; secreted signaling; KEGG: mmu04310; PMID 23209147
8. Wnt3a (Protein Wnt-3a): listed by CellChatDB v2, LIANA mouse consensus; WNT signalling; secreted signaling; KEGG: mmu04310; PMID 23209147
9. Wnt4 (Protein Wnt-4): listed by CellChatDB v2, LIANA mouse consensus; WNT signalling; secreted signaling; KEGG: mmu04310; PMID 23209147
10. Wnt6 (Protein Wnt-6): listed by CellChatDB v2, LIANA mouse consensus; WNT signalling; secreted signaling; KEGG: mmu04310; PMID 23209147
11. Wnt7a (Protein Wnt-7a): listed by CellChatDB v2, LIANA mouse consensus; WNT signalling; secreted signaling; KEGG: mmu04310; PMID 23209147
12. Wnt7b (Protein Wnt-7b): listed by CellChatDB v2, LIANA mouse consensus; WNT signalling; secreted signaling; KEGG: mmu04310; PMID 23209147
13. Wnt8a (Protein Wnt-8a): listed by CellChatDB v2, LIANA mouse consensus; WNT signalling; secreted signaling; KEGG: mmu04310; PMID 23209147
14. Wnt8b (Protein Wnt-8b): listed by CellChatDB v2, LIANA mouse consensus; WNT signalling; secreted signaling; KEGG: mmu04310; PMID 23209147
15. Wnt9a (Protein Wnt-9a): listed by CellChatDB v2, LIANA mouse consensus; WNT signalling; secreted signaling; KEGG: mmu04310; PMID 23209147
16. Wnt9b (Protein Wnt-9b): listed by CellChatDB v2, LIANA mouse consensus; WNT signalling; secreted signaling; KEGG: mmu04310; PMID 23209147
17. Wnt5b (Protein Wnt-5b): listed by LIANA mouse consensus